RS 39604
Mus musculus, Comparative Toxicogenomics Database, MeSH C475107

Interactions in context:
- RS 39604 binds to and results in decreased activity of HTR4 protein (PMID 15146954)
